JOSD1: innate immunity interactions
Curated in InnateDB. Organism: Homo sapiens.

- TRIM23 interacts with JOSD1 (physical association). two hybrid, PMID 25416956